Cadmium
Leucopleurus acutus, Comparative Toxicogenomics Database, MeSH D002104

Cadmium binds to protein:
- MT1 (PMID 11912049)

Interactions in context:
- MT2 protein binds to and results in decreased activity of Cadmium (PMID 11912049)
